Causal activity model. Organism: Homo sapiens.

1. receptor ligand activity, enabled by TAC1 [sequence similarity: GO_REF:0000024]
   input: TACR2 [GO_REF:0000024]
   occurs in: extracellular region [GO_REF:0000024]
   part of: phospholipase C-activating tachykinin receptor signaling pathway [GO_REF:0000024]
   directly positively regulates (+) step 2 (TACR2 substance K receptor activity) [direct assay: PMID 35882833]

2. substance K receptor activity, enabled by TACR2 [direct assay: PMID 35882833]
   input: GNAQ [PMID 35882833]
   occurs in: plasma membrane [PMID 37968728]
   part of: phospholipase C-activating tachykinin receptor signaling pathway [GO_REF:0000024]
   directly positively regulates (+) step 3 (GNAQ G protein activity) [direct assay: PMID 7957923]

3. G protein activity, enabled by GNAQ [direct assay: PMID 37991948]
   occurs in: plasma membrane [PMID 19001095]
   part of: phospholipase C-activating G protein-coupled receptor signaling pathway [PMID 37991948]

Gene products: GNAQ, TAC1, TACR2

Model: Neurokinin A (substance K) binding to its receptor (TACR2/NK2R) triggers phospholipase C-activating G protein-coupled receptor signaling pathway (Human)